ModelSEED model template for microbial. Each reaction is followed by the functional roles that bring it into a model.

NADPH + H+ + GDP-4-keto-6-L-deoxygalactose <=> NADP + GDP-L-fucose (rxn04866; conditional)
  requires: GDP-L-fucose synthase (EC 1.1.1.271)
NAD + D-Mannitol <=> NADH + H+ + D-Mannose (rxn04933; conditional)
  requires: mannitol dehydrogenase (EC 1.1.1.255)
NAD + 2'-Deoxymugineic acid <=> NADH + H+ + 3''-Deamino-3''-oxonicotianamine (rxn04939; conditional)
  requires: 3''-deamino-3''-oxonicotianamine reductase (EC 1.1.1.285)
NADP + 2'-Deoxymugineic acid <=> NADPH + H+ + 3''-Deamino-3''-oxonicotianamine (rxn04940; conditional)
  requires: 3''-deamino-3''-oxonicotianamine reductase (EC 1.1.1.285)
NADP + 3beta-Hydroxy-4beta-methyl-5alpha-cholest-7-ene-4alpha-carboxylate <=> NADPH + CO2 + 4alpha-Methyl-5alpha-cholest-7-en-3-one (rxn04947; conditional)
  requires: sterol-4alpha-carboxylate 3-dehydrogenase (decarboxylating) (EC 1.1.1.170)
H2O + 2 NADP + dTDP-galactose <=> 2 NADPH + 3 H+ + dTDP-D-galacturonate (rxn04948; conditional)
  requires: dTDP-galactose 6-dehydrogenase (EC 1.1.1.186)
H2O + NAD + Fluoroacetaldehyde <=> NADH + 2 H+ + HFA (rxn04951; conditional)
H2O + NAD + L-Aspartate <=> NADH + NH3 + Oxaloacetate + H+ (rxn04952; conditional)
H2O + NADP + L-Aspartate <=> NADPH + NH3 + Oxaloacetate + H+ (rxn04953; conditional)
NH3 + Hydroxylamine <=> H2O + H+ + Hydrazine (rxn04959; conditional)
O2 + 2-Oxoglutarate + Gibberellin 44 <=> CO2 + Succinate + H+ + Gibberellin 19 (rxn04965; conditional)
O2 + 2-Oxoglutarate + 2'-Deoxymugineic acid <=> CO2 + Succinate + Mugineic acid (rxn04966; conditional)
O2 + 2-Oxoglutarate + Mugineic acid <=> CO2 + Succinate + 3-Epihydroxymugineic acid (rxn04967; conditional)
O2 + 2-Oxoglutarate + 2'-Deoxymugineic acid <=> CO2 + Succinate + 3-Epihydroxy-2'-deoxymugineic acid (rxn04968; conditional)
NADH + O2 + H+ + Benzoate <=> NAD + 1,2-Dihydroxycyclohexa-3,5-diene-1-carboxylate (rxn04969; conditional)
NADH + O2 + H+ + Propene <=> H2O + NAD + 1,2-Epoxypropane (rxn04973; conditional)
NADPH + O2 + H+ + Lithocholate <=> H2O + NADP + Murideoxycholic acid (rxn04982; conditional)
NADPH + O2 + H+ + 5beta-Cholestane-3alpha,7alpha-diol <=> H2O + NADP + 3alpha,7alpha,12alpha-Trihydroxycoprostane (rxn04983; conditional)
NADPH + O2 + H+ + Lithocholate <=> H2O + NADP + Hyodeoxycholate (rxn04985; conditional)
  requires: taurochenodeoxycholate 6alpha-hydroxylase (EC 1.14.13.97)
O2 + L-Tryptophan + Tetrahydrobiopterin <=> 5-Hydroxy-L-tryptophan + 4a-Hydroxytetrahydrobiopterin (rxn04991; conditional)
NADPH + O2 + H+ + Myristoyl-CoA <=> 2 H2O + NADP + (11E)-Tetradecenoyl-CoA (rxn04994; conditional)
NADPH + O2 + H+ + Myristoyl-CoA <=> 2 H2O + NADP + (11Z)-Tetradecenoyl-CoA (rxn04995; conditional)
H2O + FAD + Deoxycholate <=> Cholate + FADH2 (rxn04997; conditional)
S-Adenosyl-L-methionine + Sarcosine <=> S-Adenosyl-homocysteine + H+ + Dimethylglycine (rxn05010; conditional)
S-Adenosyl-L-methionine + Dimethylglycine <=> S-Adenosyl-homocysteine + H+ + BET (rxn05011; conditional)
L-Threonine + Fluoroacetaldehyde <=> Acetaldehyde + 4-Fluoro-L-threonine (rxn05014; conditional)
Acetyl-CoA + 10-Desacetyltaxuyunnanin C <=> CoA + Taxuyunnanin C (rxn05018; conditional)
GDP-mannose + Undecaprenylphosphate <=> GDP + D-Mannosyl-1-phosphoundecaprenol (rxn05021; conditional)
Phosphate + TRHL <=> D-Glucose + Glucose-1-phosphate (rxn05026; conditional)
  requires: alpha,alpha-trehalose phosphorylase (configuration-retaining) (EC 2.4.1.231)
Isopentenyldiphosphate + all trans Decaprenyl diphosphate <=> PPi + Bactoprenyl diphosphate (rxn05030; conditional)
2-Oxoglutarate + Nicotianamine <=> L-Glutamate + 3''-Deamino-3''-oxonicotianamine (rxn05037; conditional)
ATP + L-Inositol <=> ADP + H+ + Inositol 3-phosphate (rxn05038; conditional)
3-phosphoadenylylsulfate + Glycolithocholate <=> Adenosine 3-5-bisphosphate + H+ + Sulfoglycolithocholate (rxn05042; conditional)
3-phosphoadenylylsulfate + Glycochenodeoxycholate <=> Adenosine 3-5-bisphosphate + H+ + Glycochenodeoxycholate 7-sulfate (rxn05043; conditional)
Oxalate + Formyl-CoA <=> Formate + Oxalyl-CoA (rxn05044; conditional)
  requires: formyl-CoA transferase (EC 2.8.3.16)
H2O + Deoxycholoyl-CoA <=> CoA + H+ + Deoxycholate (rxn05048; conditional)
H2O + N-Benzylformamide <=> Formate + Benzylamine (rxn05055; conditional)
H2O + 2'-Hydroxybiphenyl-2-sulfinate <=> Sulfite + 2-Biphenylol (rxn05060; conditional)
H+ + 4-Hydroxyphenylacetate <=> CO2 + p-Cresol (rxn05061; conditional)
alpha-Maltose <=> Maltose (rxn05067; conditional)
O2 + 2-Oxoglutarate + Flavanone <=> CO2 + Succinate + Dihydroflavonol (rxn05073; conditional)
UDP-L-rhamnose + Flavanone 7-O-glucoside <=> UDP + H+ + Flavanone 7-O-[beta-L-rhamnosyl-(1->2)-beta-D-glucoside] (rxn05078; conditional)
UDP-glucose + Flavonol 3-O-D-glucoside <=> UDP + H+ + Flavonol 3-O-beta-D-glucosyl-(1->2)-beta-D-glucoside (rxn05080; conditional)
UDP-glucose + Flavonol 3-O-beta-D-glucosyl-(1->2)-beta-D-glucoside <=> UDP + H+ + Flavonol 3-O-beta-D-glucosyl-(1->2)-beta-D-glucosyl-(1->2)-beta-D-glucoside (rxn05081; conditional)
NADH + H+ + (S)-usnate <=> NAD + 2-Acetyl-6-(3-acetyl-2,4,6-trihydroxy-5-methylphenyl)-3-hydroxy-6- methyl-2,4-cyclohexadien-1-one (rxn05084; conditional)
  requires: (S)-usnate reductase (EC 1.1.1.199)
NADP + Sorbitol <=> NADPH + H+ + L-Sorbose (rxn05085; conditional)
  requires: sorbose reductase (EC 1.1.1.289)
NAD + Tetrahydropteridine <=> NADH + H+ + Dihydropteridine (rxn05087; conditional)
  requires: 6,7-dihydropteridine reductase (EC 1.5.1.34)
NADP + Tetrahydropteridine <=> NADPH + H+ + Dihydropteridine (rxn05088; conditional)
  requires: 6,7-dihydropteridine reductase (EC 1.5.1.34)
O2 + 2-Oxoglutarate + Resivit <=> H2O + CO2 + Succinate + cis-Dihydroquercetin (rxn05094; conditional)
O2 + 2-Oxoglutarate + Flavanone <=> H2O + CO2 + Succinate + Flavone (rxn05095; conditional)
O2 + 2-Oxoglutarate + Dihydroflavonol <=> H2O + CO2 + Succinate + Flavonol (rxn05096; conditional)
NADPH + O2 + H+ + Flavanone <=> H2O + NADP + 3'-Hydroxyflavanone (rxn05097; conditional)
NADPH + O2 + H+ + 3'-Hydroxyflavanone <=> H2O + NADP + 3',5'-Dihydroxyflavanone (rxn05098; conditional)
4-Aminobutanal <=> H2O + H+ + 1-Pyrroline (rxn05118; conditional)
FAD + L-Aspartate <=> FADH2 + Iminoaspartate (rxn05227; gapfilling)
H2O + 45 UDP-glucose + UDP-N-acetylglucosamine + 45 CDPglycerol + UDP-N-acetyl-D-mannosamine <=> 46 UDP + 45 CMP + 92 H+ + UMP + gtca3-45_BS (rxn05261; gapfilling)
NADPH + S-Adenosyl-L-methionine + 2dmmq7 <=> NADP + S-Adenosyl-homocysteine + 2 H+ + mql7 (rxn05266; gapfilling)
NAD + 1-4-Dihydroxy-2-naphthoate + all-trans-Heptaprenyl diphosphate <=> NADH + CO2 + PPi + H+ + 2dmmq7 (rxn05267; gapfilling)
14 NADPH + Acetyl-CoA + 20 H+ + 7 Malonyl-CoA <=> 6 H2O + 14 NADP + 8 CoA + 7 CO2 + Palmitate (rxn05291; gapfilling)
0.884 dATP + 0.6692 dGTP + 0.6684 dCTP + 0.8807 TTP <=> 3.1023 PPi + DNA (rxn05294; gapfilling)
0.7706 ATP + 0.9496 GTP + 0.5853 CTP + 0.6331 UTP <=> 2.9386 PPi + mRNA (rxn05295; gapfilling)
0.4928 L-Glutamate + 0.7723 Glycine + 0.5051 L-Alanine + 0.6114 L-Lysine + 0.2801 L-Aspartate + 0.3653 L-Arginine + 0.4928 L-Glutamine + 0.4091 L-Serine + 0.2145 L-Methionine + 0.1028 L-Tryptophan + 0.3329 L-Phenylalanine + 0.2097 L-Tyrosine + 0.1073 L-Cysteine + 0.6555 L-Leucine + 0.1546 L-Histidine + 0.3041 L-Proline + 0.2801 L-Asparagine + 0.5807 L-Valine + 0.3526 L-Threonine + 0.5107 L-Isoleucine <=> Protein (rxn05296; gapfilling)
Acetyl-CoA + carboxybiotin <=> Malonyl-CoA + BIOT (rxn05321; gapfilling)
Glycerol-3-phosphate + Menaquinone 7 <=> Glycerone-phosphate + mql7 (rxn05739; gapfilling)
ATP + 2-Inosose <=> ADP + 2 H+ + Glycerone-phosphate + 3-Oxopropanoate (rxn05743; gapfilling)
12 NADPH + Acetyl-CoA + 17 H+ + 6 Malonyl-CoA <=> 5 H2O + 12 NADP + 7 CoA + 6 CO2 + Myristic acid (rxn05744; gapfilling)
NADH + H+ + Menaquinone 7 <=> NAD + mql7 (rxn05747; gapfilling)
FADH2 + Menaquinone 7 <=> FAD + mql7 (rxn05749; gapfilling)
2 L-Glutamate + Oxidizedferredoxin <=> 2-Oxoglutarate + L-Glutamine + 2 H+ + Reducedferredoxin (rxn05760; gapfilling)
2 5-Hydroxy-2-polyprenylphenol <=> O2 + 2 2-Polyprenylphenol (rxn05768; gapfilling)
H2O + NAD + alpha-Amino acid <=> NADH + NH3 + H+ + 2-Oxo acid (rxn05778; conditional)
  requires: tryptophan dehydrogenase (EC 1.4.1.19) OR glutamate dehydrogenase [NAD(P)+] (EC 1.4.1.3) OR glutamate dehydrogenase (NADP+) (EC 1.4.1.4) OR serine 2-dehydrogenase (EC 1.4.1.7) OR valine dehydrogenase (NADP+) (EC 1.4.1.8) OR leucine dehydrogenase (EC 1.4.1.9)
H2O + NADP + alpha-Amino acid <=> NADPH + NH3 + H+ + 2-Oxo acid (rxn05779; conditional)
  requires: tryptophan dehydrogenase (EC 1.4.1.19) OR glutamate dehydrogenase [NAD(P)+] (EC 1.4.1.3) OR glutamate dehydrogenase (NADP+) (EC 1.4.1.4) OR serine 2-dehydrogenase (EC 1.4.1.7) OR valine dehydrogenase (NADP+) (EC 1.4.1.8) OR leucine dehydrogenase (EC 1.4.1.9)
Acetyl-CoA + Peptide <=> CoA + H+ + Nalpha-Acetylpeptide (rxn05792; conditional)
H2O + Acyl-CoA <=> CoA + Carboxylic acid (rxn05824; conditional)
  requires: acyl-CoA hydrolase (EC 3.1.2.20)
Acetate + H+ + Acyl-CoA <=> Acetyl-CoA + Alkanate (rxn05833; conditional)
Glycine + Acyl-CoA <=> CoA + H+ + N-Acylglycine (rxn05835; conditional)
H2O + NAD + RCHO <=> NADH + Carboxylic acid + H+ (rxn05853; conditional)
L-Glutamine + Acyl-CoA <=> CoA + H+ + N-Acyl-L-glutamine (rxn05860; conditional)
Acetyl-CoA + Alcohol <=> CoA + Acetic ester (rxn05875; conditional)
H2O + Acetic ester <=> Acetate + Alcohol + H+ (rxn05876; conditional)
3-phosphoadenylylsulfate + Alcohol <=> Adenosine 3-5-bisphosphate + H+ + Alkyl sulfate (rxn05877; conditional)
H2O + O2 + RCHO <=> H2O2 + Carboxylic acid (rxn05881; conditional)
  requires: aldehyde oxidase (EC 1.2.3.1)
H+ + 2-Oxo acid <=> CO2 + RCHO (rxn05882; conditional)
  requires: pyruvate decarboxylase (EC 4.1.1.1)
NAD + H2 <=> NADH + H+ (rxn05887; conditional)
  requires: hydrogen dehydrogenase (EC 1.12.1.2)
NH3 + Pyruvate + H+ + Cl- <=> H2O + 3-Chloro-L-alanine (rxn05923; gapfilling)
Glycerol + 3 Acyl-CoA <=> 3 CoA + Triglyceride (rxn05926; gapfilling)
CoA + 2-Oxobutyrate + Oxidizedferredoxin <=> CO2 + H+ + Propionyl-CoA + Reducedferredoxin (rxn05940; gapfilling)
2 H+ + 5-10-Methylenetetrahydrofolate + Reducedferredoxin <=> 5-Methyltetrahydrofolate + Oxidizedferredoxin (rxn05942; gapfilling)
3-phosphoadenylylsulfate + Thiol <=> Adenosine 3-5-bisphosphate + H+ + S-Alkyl thiosulfate (rxn05944; conditional)
3-phosphoadenylylsulfate + Phenol <=> Adenosine 3-5-bisphosphate + H+ + Arylsulfate (rxn05946; conditional)
H2O + NAD + L-Amino acid <=> NADH + NH3 + H+ + 2-Oxo acid (rxn05948; conditional)
H2O + O2 + L-Amino acid <=> NH3 + H2O2 + 2-Oxo acid (rxn05949; conditional)
NADPH + O2 + H+ + L-Amino acid <=> H2O + NADP + N-Hydroxy-amino acid (rxn05950; conditional)
L-Alanine + 2-Oxo acid <=> Pyruvate + L-Amino acid (rxn05951; conditional)
L-Amino acid <=> D-Amino acid (rxn05955; conditional)
2 H2O + Lecithin <=> 2 Carboxylic acid + Glycerophosphocholine (rxn05962; conditional)
H2O + Lecithin <=> Carboxylic acid + 2-Lysolecithin (rxn05965; conditional)
H2O + Lecithin <=> Carboxylic acid + 3-Lysolecithin (rxn05966; conditional)
L-Glutamate + 2-Oxo acid <=> 2-Oxoglutarate + alpha-Amino acid (rxn05977; gapfilling)
H2O + O2 + D-Amino acid <=> NH3 + H2O2 + 2-Oxo acid (rxn05978; conditional)
Ornithine + 2-Oxo acid <=> L-Glutamate5-semialdehyde + L-Amino acid (rxn05981; conditional)
L-Asparagine + 2-Oxo acid <=> 2-Oxosuccinamate + Amino acid (rxn05983; gapfilling)
NAD + Acyl-[acyl-carrier protein] <=> NADH + H+ + trans-2,3-Dehydroacyl-[acyl-carrier protein] (rxn05994; conditional)
  requires: enoyl-[acyl-carrier-protein] reductase (NADH) (EC 1.3.1.9)
NADP + Acyl-[acyl-carrier protein] <=> NADPH + H+ + trans-2,3-Dehydroacyl-[acyl-carrier protein] (rxn05995; conditional)
4MOP + Lipoamide <=> CO2 + S-(3-Methylbutanoyl)-dihydrolipoamide-E (rxn06031; conditional)
H2O + Steryl ester <=> Carboxylic acid + Sterol (rxn06099; conditional)
2 Cytochrome c3+ + QH2 <=> 2 Cytochrome c2+ + Q (rxn06106; conditional)
  requires: ubiquinol---cytochrome-c reductase (EC 1.10.2.2)
3 S-Adenosyl-homocysteine + 3 H+ + QH2 <=> O2 + 3 S-Adenosyl-L-methionine + 5-Hydroxy-2-polyprenylphenol (rxn06107; gapfilling)
NAD + QH2 <=> NADH + H+ + Q (rxn06108; conditional)
Acetyl-CoA + D-Amino acid <=> CoA + H+ + N-Acetyl-D-amino acid (rxn06124; conditional)
2 NADH + 3 H+ + Malonyl-CoA + strcoa <=> H2O + 2 NAD + CoA + CO2 + Icosanoyl-CoA (rxn06135; conditional)
2 NADPH + 3 H+ + Malonyl-CoA + strcoa <=> H2O + 2 NADP + CoA + CO2 + Icosanoyl-CoA (rxn06136; conditional)
ATP + Protein tyrosine <=> ADP + H+ + Protein tyrosine phosphate (rxn06181; conditional)
  requires: mitogen-activated protein kinase kinase (EC 2.7.12.2)
H2O + Protein tyrosine phosphate <=> Phosphate + Protein tyrosine (rxn06182; conditional)
3-phosphoadenylylsulfate + Protein tyrosine <=> Adenosine 3-5-bisphosphate + H+ + Protein tyrosine-O-sulfate (rxn06183; conditional)
Acetyl-CoA + beta-D-Galactoside <=> CoA + 6-Acetyl-beta-D-galactoside (rxn06190; conditional)
H2O + L-Arginyl-protein <=> NH3 + Protein L-citrulline (rxn06193; conditional)
S-Adenosyl-L-methionine + Protein glutamate <=> S-Adenosyl-homocysteine + Protein glutamate methyl ester (rxn06195; conditional)
H2O + Protein glutamate methyl ester <=> H+ + Methanol + Protein glutamate (rxn06196; conditional)
ATP + Protein histidine <=> ADP + H+ + Protein N-pros-phosphohistidine (rxn06197; conditional)
ATP + Protein histidine <=> ADP + H+ + Protein N-tele-phosphohistidine (rxn06198; conditional)
S-Adenosyl-L-methionine + Protein histidine <=> S-Adenosyl-homocysteine + H+ + Protein Ntau-methyl-L-histidine (rxn06199; conditional)
Phosphoenolpyruvate + Protein histidine <=> Pyruvate + Protein N-pros-phosphohistidine (rxn06200; conditional)
ATP + N-Acyl-D-mannosamine <=> ADP + H+ + N-Acyl-D-mannosamine 6-phosphate (rxn06206; conditional)
NAD + N-Acyl-D-mannosamine <=> NADH + H+ + N-Acyl-D-mannosaminolactone (rxn06207; conditional)
  requires: N-acylmannosamine 1-dehydrogenase (EC 1.1.1.233)
UDP-N-acetylglucosamine + 1-Phosphatidyl-myo-inositol <=> UDP + H+ + N-Acetyl-D-glucosaminylphosphatidylinositol (rxn06209; conditional)
  requires: phosphatidylinositol N-acetylglucosaminyltransferase (EC 2.4.1.198)
N-Acyl-D-mannosamine 6-phosphate <=> N-Acyl-D-glucosamine 6-phosphate (rxn06240; conditional)
UDP-N-acetylglucosamine + beta-D-Galactosyl-1,4-N-acetyl-D-glucosaminyl-R <=> UDP + H+ + N-Acetyl-beta-D-glucosaminyl-1,3-beta-D-galactosyl-1,4-N-acetyl-D- glucosaminyl-R (rxn06242; conditional)
UDP-N-acetylglucosamine + beta-D-Galactosyl-1,4-N-acetyl-D-glucosaminyl-R <=> UDP + H+ + N-Acetyl-beta-D-glucosaminyl-1,6-beta-D-galactosyl-1,4-N-acetyl-D- glucosaminyl-R (rxn06243; conditional)
  requires: N-acetyllactosaminide beta-1,6-N-acetylglucosaminyl-transferase (EC 2.4.1.150)
UDP-galactose + beta-D-Galactosyl-1,4-N-acetyl-D-glucosaminyl-R <=> UDP + H+ + alpha-D-Galactosyl-1,3-beta-D-galactosyl-1,4-N-acetyl-D- glucosaminyl-R (rxn06244; conditional)
3-phosphoadenylylsulfate + Amine <=> Adenosine 3-5-bisphosphate + H+ + Sulfamate (rxn06249; conditional)
Cyanohydrin <=> HCN + Ketone (rxn06250; conditional)
  requires: hydroxymandelonitrile lyase (EC 4.1.2.11) OR aliphatic (R)-hydroxynitrile lyase (EC 4.1.2.46) OR (S)-hydroxynitrile lyase (EC 4.1.2.47)
S-Adenosyl-L-methionine + DNA adenine <=> S-Adenosyl-homocysteine + H+ + DNA 6-methylaminopurine (rxn06285; conditional)
Acetyl-CoA + Monoterpenol <=> CoA + Monoterpenol acetate ester (rxn06296; conditional)
NDP + beta-L-Aldose 1-phosphate <=> Phosphate + H+ + NDP-aldose (rxn06323; conditional)
ATP + Myosin light chain <=> ADP + H+ + Myosin light chain phosphate (rxn06325; conditional)
H2O + Myosin light chain phosphate <=> Phosphate + Myosin light chain (rxn06326; conditional)
O2 + 2-Oxoglutarate + Procollagen L-proline <=> CO2 + Succinate + Procollagen trans-3-hydroxy-L-proline (rxn06345; conditional)
O2 + 2-Oxoglutarate + Procollagen L-proline <=> CO2 + Succinate + Procollagen trans-4-hydroxy-L-proline (rxn06346; conditional)
UDP-xylose + Flavonol 3-O-D-glycoside <=> UDP + H+ + Flavonol 3-O-D-xylosylglycoside (rxn06353; conditional)
ATP + [Acetyl-CoA carboxylase] <=> ADP + H+ + [Acetyl-CoA carboxylase] phosphate (rxn06355; conditional)
H2O + [Acetyl-CoA carboxylase] phosphate <=> Phosphate + [Acetyl-CoA carboxylase] (rxn06356; conditional)
H2O + ADP-D-ribosyl-[dinitrogen reductase] <=> ADP-D-ribose + [Dinitrogen reductase] (rxn06381; gapfilling)
NAD + [Dinitrogen reductase] <=> H+ + Nicotinamide + ADP-D-ribosyl-[dinitrogen reductase] (rxn06382; conditional)
ATP + [Pyruvate dehydrogenase (acetyl-transferring)] <=> ADP + H+ + [Pyruvate dehydrogenase (acetyl-transferring)] phosphate (rxn06383; conditional)
H2O + [Pyruvate dehydrogenase (acetyl-transferring)] phosphate <=> Phosphate + [Pyruvate dehydrogenase (acetyl-transferring)] (rxn06384; conditional)
2 H2O + MGDG <=> 2 Carboxylic acid + Galactosylglycerol (rxn06387; conditional)
ATP + [L-Glutamate:ammonia ligase (ADP-forming)] <=> PPi + Adenylyl-[L-glutamate:ammonia ligase (ADP-forming)] (rxn06390; conditional)
H2O + Adenylyl-[L-glutamate:ammonia ligase (ADP-forming)] <=> AMP + H+ + [L-Glutamate:ammonia ligase (ADP-forming)] (rxn06391; conditional)
  requires: adenylyl-[glutamate---ammonia ligase] hydrolase (EC 3.1.4.15)
H2O + N-Acetyl-D-glucosaminylphosphatidylinositol <=> Acetate + D-Glucosaminylphosphatidylinositol (rxn06392; conditional)
Neu5Ac + LacCer <=> H2O + GM3 (rxn06394; conditional)
UDP-N-acetylglucosamine + N-Acetyl-D-galactosaminyl-R <=> UDP + H+ + N-Acetyl-beta-D-glucosaminyl-1,3-N-acetyl-D-galactosaminyl-R (rxn06396; conditional)
UDP-N-acetylglucosamine + N-Acetyl-beta-D-glucosaminyl-1,3-N-acetyl-D-galactosaminyl-R <=> UDP + H+ + N-Acetyl-beta-D-glucosaminyl-1,6-(N-acetyl-beta-D-glucosaminyl-1,3)- N-acetyl-D-galactosaminyl-R (rxn06397; conditional)
  requires: acetylgalactosaminyl-O-glycosyl-glycoprotein beta-1,6-N-acetylglucosaminyltransferase (EC 2.4.1.148)
H2O + [3-Methyl-2-oxobutanoate dehydrogenase (lipoamide)] phosphate <=> Phosphate + [3-Methyl-2-oxobutanoate dehydrogenase (lipoamide)] (rxn06398; conditional)
ATP + [3-Methyl-2-oxobutanoate dehydrogenase (lipoamide)] <=> ADP + H+ + [3-Methyl-2-oxobutanoate dehydrogenase (lipoamide)] phosphate (rxn06399; conditional)
GDP-L-fucose + 1,4-beta-Galactosyl-N-acetyl-D-glucosaminyl-R <=> GDP + H+ + 1,4-beta-D-Galactosyl-(alpha-1,3-L-fucosyl)-N-acetyl-D-glucosaminyl- R (rxn06400; conditional)
(3Z)-Phytochromobilin + Oxidizedferredoxin <=> 2 H+ + Biliverdin + Reducedferredoxin (rxn06451; gapfilling)
UDP-galactose + Galactogen <=> UDP + H+ + 1,6-beta-D-Galactosylgalactogen (rxn06452; conditional)
5-10-Methylenetetrahydrofolate + FADH2 + tRNA UpsiC <=> FAD + Tetrahydrofolate + tRNA TpsiC (rxn06459; conditional)
S-Adenosyl-L-methionine + Desmosterol <=> S-Adenosyl-homocysteine + H+ + 24-Methylenecholesterol (rxn06465; gapfilling)
Acetyl-CoA + 2-Arylethylamine <=> CoA + H+ + N-Acetyl-2-arylethylamine (rxn06476; conditional)
Acetyl-CoA + Gentamicin C <=> CoA + H+ + N3'-Acetylgentamicin C (rxn06478; conditional)
S-Adenosyl-L-methionine + G(5')pppR-RNA <=> S-Adenosyl-homocysteine + m7G(5')pppR-RNA (rxn06490; conditional)
GTP + (5')ppPur-mRNA <=> PPi + G(5')pppR-RNA (rxn06499; conditional)
Pyruvate + H+ + 2,2-Dialkylglycine <=> CO2 + L-Alanine + Dialkyl ketone (rxn06509; conditional)
CPD-8528 <=> Glyoxalate + Peptidyl amide (rxn06514; conditional)
O2 + L-Ascorbate + H+ + Peptidylglycine <=> H2O + Dehydroascorbate + Peptidyl(2-hydroxyglycine) (rxn06524; conditional)
H2O + R-S-Glutathione <=> L-Glutamate + H+ + R-S-Alanylglycine (rxn06528; gapfilling)
S-Adenosyl-L-methionine + m7G(5')pppR-RNA <=> S-Adenosyl-homocysteine + H+ + m7G(5')pppRm-RNA (mRNA containing a 2'-O-methylpurine cap) (rxn06531; conditional)
H2O + Oxidized glutathione + Pyrimidodiazepine <=> 2 GSH + 6-Pyruvoyltetrahydropterin (rxn06547; conditional)
Myristoyl-CoA + Glycylpeptide <=> CoA + H+ + N-Tetradecanoylglycylpeptide (rxn06549; conditional)
Thioglycolate + 3-Chloro-L-alanine <=> H+ + Cl- + L-Carbocisteine (rxn06551; conditional)
  requires: S-carboxymethylcysteine synthase (EC 4.5.1.5)
L-Glutamine + D-Glutamyl-peptide <=> NH3 + H+ + 5-Glutamyl-D-glutamyl-peptide (rxn06554; gapfilling)
Palmitoyl-CoA + Myelin proteolipid <=> CoA + O-Palmitoyl-[myelin proteolipid] (rxn06559; conditional)
H2O + 1-Alkyl-2-acetyl-sn-glycerol <=> Acetate + H+ + 1-Alkyl-sn-glycerol (rxn06567; conditional)
Protein + Dolichyl phosphate D-mannose <=> H+ + Dolichyl phosphate + O-D-Mannosylprotein (rxn06575; gapfilling)
O2 + 2-Oxoglutarate + Peptide L-aspartate <=> CO2 + Succinate + Peptide 3-hydroxy-L-aspartate (rxn06576; conditional)
NAD + Diphthamide <=> H+ + Nicotinamide + EF-2 N-(ADP-D-ribosyl)diphthamide (rxn06577; conditional)
GDP-L-fucose + beta-D-Galactosyl-R <=> GDP + H+ + alpha-L-Fucosyl-1,2-beta-D-galactosyl-R (rxn06581; conditional)
  requires: galactoside 2-alpha-L-fucosyltransferase (EC 2.4.1.69)
GDP-mannose + tRNA(Asp)-queuosine <=> GDP + H+ + tRNA(Asp)-O-5''-beta-D-mannosylqueuosine (rxn06582; conditional)
H2O + trdox + Peptide-L-methionine <=> trdrd + Peptide-L-methionine (S)-S-oxide (rxn06595; conditional)
Amino acid + (5-L-Glutamyl)-peptide <=> Peptide + 5-L-Glutamyl amino acid (rxn06608; conditional)
Acetyl-CoA + alpha-Tubulin L-lysine <=> CoA + H+ + alpha-Tubulin N6-acetyl-L-lysine (rxn06616; conditional)
Protein asparagine + Oligosaccharide-PP-Dol <=> Dolichyl diphosphate + Glycoprotein with the oligosaccharide chain attached by N-glycosyl linkage to protein L-asparagine (rxn06620; conditional)
Lipoamide + 3MOP <=> CO2 + S-(2-Methylbutanoyl)-dihydrolipoamide-E (rxn06621; conditional)
Carbamoylphosphate + 3-Hydroxymethyl ceph-3-em-4-carboxylate <=> Phosphate + 3-Carbamoyloxymethylcephem (rxn06636; conditional)
H2O + 2'-Deoxyribonucleoside diphosphate + trdox <=> trdrd + Ribonucleoside diphosphate (rxn06641; conditional)
H2O + 2'-Deoxyribonucleoside triphosphate + trdox <=> Ribonucleoside triphosphate + trdrd (rxn06648; conditional)
  requires: ribonucleoside-triphosphate reductase (EC 1.17.4.2)
Acetyl-CoA + Ribosomal-protein L-alanine <=> CoA + H+ + Ribosomal-protein N-acetyl-L-alanine (rxn06649; conditional)
UDP-galactose + 2-(2-Hydroxyacyl)sphingosine <=> UDP + H+ + 1-(beta-D-Galactosyl)-2-(2-hydroxyacyl)sphingosine (rxn06653; conditional)
4 H2O + 3 NADP + CO2 + Lathosterol <=> 3 NADPH + 3 O2 + 3 H+ + Methostenol (rxn06655; conditional)
  requires: sterol-4alpha-carboxylate 3-dehydrogenase (decarboxylating) (EC 1.1.1.170) OR 3-keto-steroid reductase (EC 1.1.1.270)
GDP-mannose + Chitobiosyldiphosphodolichol <=> GDP + H+ + alpha-D-Mannosylchitobiosyldiphosphodolichol (rxn06656; conditional)
Acetyl-CoA + 2-Deoxystreptamine antibiotic <=> CoA + H+ + N3'-Acetyl-2-deoxystreptamine antibiotic (rxn06660; conditional)
2 H2O + 4 ATP + Citrate + 2 N6-Acetyl-N6-hydroxylysine <=> 4 ADP + 4 Phosphate + 4 H+ + Aerobactin (rxn06661; conditional)
Methanol + trans-Cinnamoyl beta-D-glucoside <=> D-Glucose + Methyl cinnamate (rxn06683; conditional)
Ethanol + trans-Cinnamoyl beta-D-glucoside <=> D-Glucose + Ethyl cinnamate (rxn06684; conditional)
trans-Cinnamoyl beta-D-glucoside + ROH <=> D-Glucose + Alkyl cinnamate (rxn06685; gapfilling)
UDP-galactose + D-Galactosyl-1,4-beta-D-glucosyl-R <=> UDP + H+ + D-Galactosyl-1,3-beta-D-galactosyl-1,4-beta-D-glucosyl-R (rxn06690; conditional)
ATP + Acetate + Citrate (pro-3S)-lyase (thiol form) <=> PPi + AMP + Citrate (pro-3S)-lyase (acetyl form) (rxn06694; conditional)
H2O + Citrate (pro-3S)-lyase (acetyl form) <=> Acetate + H+ + Citrate (pro-3S)-lyase (thiol form) (rxn06695; conditional)
H2O + DGDG <=> Galactose + MGDG (rxn06701; gapfilling)
UDP-N-acetylglucosamine + N-Acetyl-D-glucosaminyldiphosphodolichol <=> UDP + H+ + Chitobiosyldiphosphodolichol (rxn06709; conditional)
Lecithin + Retinol-(cellular-retinol-binding-protein) <=> 3-Lysolecithin + Retinyl-ester-(cellular-retinol-binding-protein) (rxn06717; conditional)
H2O + [Hydroxymethylglutaryl-CoA reductase (NADPH)] phosphate <=> Phosphate + [Hydroxymethylglutaryl-CoA reductase (NADPH)] (rxn06720; conditional)
ATP + [Hydroxymethylglutaryl-CoA reductase (NADPH)] <=> ADP + H+ + [Hydroxymethylglutaryl-CoA reductase (NADPH)] phosphate (rxn06725; conditional)
ATP + BIOT + Apo-[acetyl-CoA carboxylase] <=> PPi + AMP + H+ + Holo-[acetyl-CoA carboxylase] (rxn06726; conditional)
ATP + BIOT + Apo-[methylmalonyl-CoA-carboxyltransferase] <=> PPi + AMP + H+ + Holo-[methylmalonyl-CoA-carboxyltransferase] (rxn06727; conditional)
CMP-N-acetylneuraminate + alpha-N-Acetylneuraminyl-2,3-beta-D-galactosyl-R <=> CMP + H+ + alpha-N-Acetylneuraminyl-2,8-alpha-N-acetylneuraminyl-2,3-beta-D- galactosyl-R (rxn06728; conditional)
UDP-N-acetylglucosamine + beta-D-Galactosyl-1,3-N-acetyl-D-galactosaminyl-R <=> UDP + H+ + beta-D-Galactosyl-1,3-(N-acetyl-beta-D-glucosaminyl-1,6)-N-acetyl-D- galactosaminyl-R (rxn06731; conditional)
CDP-abequose + D-Mannosyl-L-rhamnosyl-D-galactose-1-diphospholipid <=> H+ + CDP + D-Abequosyl-D-mannosyl-rhamnosyl-D-galactose-1-diphospholipid (rxn06733; conditional)
ATP + BIOT + Apo-[propionyl-CoA-carboxylase (ATP-hydrolysing)] <=> PPi + AMP + H+ + Holo-[propionyl-CoA-carboxylase (ATP-hydrolysing)] (rxn06734; conditional)
CMP-N-acetylneuraminate + beta-D-Galactosyl-1,3-N-acetyl-D-galactosaminyl-R <=> CMP + H+ + alpha-N-Acetylneuraminyl-2,3-beta-D-galactosyl-1,3-N-acetyl-alpha-D- galactosaminyl-R (rxn06740; conditional)
UDP-N-acetyl-D-galactosamine + D-Glucuronyl-N-acetyl-1,3-beta-D-galactosaminylproteoglycan <=> UDP + H+ + N-Acetyl-beta-D-galactosaminyl-1,4-beta-D-glucuronyl-N-acetyl-1,3- beta-D-galactosaminylproteoglycan (rxn06741; conditional)
ATP + BIOT + Apo-[methylcrotonoyl-CoA-carboxylase] <=> PPi + AMP + H+ + Holo-[methylcrotonoyl-CoA-carboxylase] (rxn06742; conditional)
UDPglucuronate + 3-beta-D-Galactosyl-4-beta-D-galactosyl-O-beta-D-xylosylprotein <=> UDP + H+ + beta-D-Glucuronyl-1,3-D-galactosylproteoglycan (rxn06743; conditional)
CMP-N-acetylneuraminate + GA2 <=> CMP + H+ + GM2 (rxn06748; conditional)
  requires: lactosylceramide alpha-2,3-sialyltransferase (EC 2.4.99.9)
CMP-N-acetylneuraminate + GM2 <=> CMP + H+ + GD2 (rxn06750; conditional)
H2O + GM1 <=> Galactose + GM2 (rxn06751; gapfilling)
H2O + GM2 <=> Neu5Ac + GA2 (rxn06752; conditional)
3-phosphoadenylylsulfate + alpha-D-Glucosyl-1,6-alpha-D-glucosyl-1,6-alpha-D-glucosyl-1,3-1-O- alkyl-2-O-acylglycerol <=> Adenosine 3-5-bisphosphate + H+ + 6-Sulfo-alpha-D-glucosyl-1,6-alpha-D-glucosyl-1,6-alpha-D-glucosyl- 1,3-1-O-alkyl-2-O-acylglycerol (rxn06753; conditional)
CMP-N-acetylneuraminate + CPD-19631 <=> CMP + H+ + GM1 (rxn06757; conditional)
  requires: lactosylceramide alpha-2,3-sialyltransferase (EC 2.4.99.9)
CMP-N-acetylneuraminate + GM1 <=> CMP + H+ + GD1b (rxn06759; conditional)
Neu5Ac + GM1 <=> H2O + GD1a (rxn06760; conditional)
Phosphatidylglycerol + Aminoacyl-tRNA <=> tRNA + Aminoacyl-phosphatidylglycerol (rxn06763; gapfilling)
Phytoene <=> Phytofluene + H2 (rxn06784; gapfilling)
Phytofluene <=> zeta-Carotene + H2 (rxn06785; gapfilling)
Se-Methylselenocysteine + (5-L-Glutamyl)-peptide <=> 5-L-Glutamyl-Se-methylselenocysteine + Peptide (rxn06817; conditional)
UDP-glucose + Cyanohydrin <=> UDP + H+ + Cyanoglycoside (rxn06822; conditional)
  requires: cyanohydrin beta-glucosyltransferase (EC 2.4.1.85)
H2O + Cyanoglycoside <=> D-Glucose + Cyanohydrin (rxn06823; conditional)
Acetyl-CoA + R-S-Alanine <=> CoA + H+ + Mercapturonate (rxn06824; gapfilling)
Undecaprenyl-diphospho-N-acetylmuramoyl-(N-acetylglucosamine)-L-alanyl-D-isoglutaminyl-L-lysyl-D-alanyl-D-alanine + 5 Glycyl-tRNA(Gly) <=> 5 H+ + Undecaprenyl-diphospho-N-acetylmuramoyl-(N-acetylglucosamine)-L- alanyl-D-isoglutaminyl-L-lysyl-(glycyl)5-D-alanyl-D-alanine + 5 tRNA(Gly) (rxn06837; gapfilling)
trans-Cinnamoyl beta-D-glucoside + Optal <=> D-Glucose + Propyl cinnamate (rxn06843; conditional)
UDP-N-acetyl-D-galactosamine + Fuc-alpha1->2Gal-beta1->3GlcNAc-beta1->3Gal-beta1->4Glc-beta1-1'Cer <=> UDP + H+ + Type A glycolipid (rxn06857; gapfilling)
ATP + L-Glutamate + 10-Formyl-THF-L-glutamate <=> ADP + Phosphate + H+ + 10-Formyl-THF-polyglutamate (rxn06882; gapfilling)
H2O + 2 CO2 + 2 Succinate + Deacetylcephalosporin C <=> 2 O2 + 2 2-Oxoglutarate + Penicillin N (rxn06888; gapfilling)
Spermidine + [enzyme]-lysine <=> 1,3-Propanediamine + [eIF5A-precursor]-deoxyhypusine (rxn06900; conditional)
H+ + Isopentenyldiphosphate + trans,trans,cis-Geranylgeranyl diphosphate <=> PPi + Dehydrodolichol diphosphate (rxn06932; gapfilling)
O2 + Cl- <=> Chlorite (rxn06953; conditional)
  requires: chlorite O2-lyase (EC 1.13.11.49)
S-Adenosyl-L-methionine + Methylarsonite <=> S-Adenosyl-homocysteine + 2 H+ + Cacodylate (rxn06966; conditional)
NAD + H+ + Reducedferredoxin <=> NADH + Oxidizedferredoxin (rxn06990; conditional)
  requires: ferredoxin---NAD+ reductase (EC 1.18.1.3)
2-C-methyl-D-erythritol2-4-cyclodiphosphate + Protein dithiol <=> H2O + H+ + 1-Hydroxy-2-methyl-2-butenyl 4-diphosphate + Protein disulfide (rxn06991; gapfilling)
H2O + O2 + alpha-Amino acid <=> NH3 + H2O2 + 2-Oxo acid (rxn07053; conditional)
  requires: D-glutamate oxidase (EC 1.4.3.7)
H2O + H+ + Amide <=> NH3 + Carboxylic acid (rxn07056; conditional)
  requires: 5-aminopentanamidase (EC 3.5.1.30) OR peptidyl-glutaminase (EC 3.5.1.43)
CoA + Indolepyruvate + Oxidizedferredoxin <=> CO2 + H+ + S-2-(Indol-3-yl)acetyl-CoA + Reducedferredoxin (rxn07193; conditional)
2 RSH + ROOH <=> H2O + ROH + R-S-S-R (rxn07199; gapfilling)
NADP + H2 <=> NADPH + H+ (rxn07200; conditional)
11 NADPH + S-Adenosyl-L-methionine + Acetyl-CoA + 18 H+ + 8 Malonyl-CoA <=> 6 H2O + 11 NADP + 9 CoA + 8 CO2 + S-Adenosyl-homocysteine + Dihydromonacolin L (rxn07217; conditional)
NADPH + Acetyl-CoA + 3 H+ + 3 Malonyl-CoA <=> H2O + NADP + 4 CoA + 3 CO2 + 6-Methylsalicylate (rxn07218; conditional)
D-Fructose + NDP-glucose <=> Sucrose + NDP (rxn07221; conditional)
UDP-N-acetylglucosamine + 6-(alpha-D-Mannosyl)-beta-D-mannosyl-R <=> UDP + H+ + 6-(2-[N-Acetyl-beta-D-glucosaminyl]-alpha-D-mannosyl)-beta-D- mannosyl-R (rxn07222; conditional)
UDP-N-acetylglucosamine + beta-D-Mannosyl-R <=> UDP + H+ + 4-(N-Acetyl-beta-D-glucosaminyl)-beta-D-mannosyl-R (rxn07223; conditional)
2-Oxoglutarate + alpha,omega-Diamine <=> L-Glutamate + omega-Aminoaldehyde (rxn07225; conditional)
UDP-N-acetylglucosamine + beta-D-Glucuronosyl-(1->4)-N-acetyl-alpha-D-glucosaminylproteoglycan <=> UDP + H+ + N-Acetyl-alpha-D-glucosaminyl-(1->4)-beta-D-glucuronosyl-(1->4)-N- acetyl-alpha-D-glucosaminylproteoglycan (rxn07239; conditional)
UDPglucuronate + N-Acetyl-alpha-D-glucosaminyl-(1->4)-beta-D-glucuronosylproteoglycan <=> UDP + H+ + beta-D-Glucuronosyl-(1->4)-N-acetyl-alpha-D-glucosaminyl-(1->4)- beta-D-glucuronosylproteoglycan (rxn07240; conditional)
UDPglucuronate + N-Acetyl-beta-D-galactosaminyl-(1->4)-beta-D- glucuronosylproteoglycan <=> UDP + H+ + beta-D-Glucuronosyl-(1->3)-N-acetyl-beta-D-galactosaminyl-(1->4)- beta-D-glucuronosylproteoglycan (rxn07241; conditional)
NADH + H+ + Chinone <=> NAD + Quinol (rxn07251; conditional)
H+ + Chinone + Reduced nicotinamide riboside <=> Quinol + N-Ribosylnicotinamide (rxn07252; conditional)
  requires: ribosyldihydronicotinamide dehydrogenase (quinone) (EC 1.10.99.2)
UDP-N-acetylglucosamine + beta-D-Glucuronyl-1,3-D-galactosylproteoglycan <=> UDP + H+ + alpha-N-Acetyl-D-glucosaminyl-(1->4)-beta-D-glucuronosyl-(1->3)- beta-D-galactosyl-(1->3)-beta-D-galactosyl-(1->4)-beta-D- xylosylproteoglycan (rxn07268; conditional)
NAD + Spermidine <=> NADH + H+ + Dehydrospermidine (rxn07308; conditional)
NADH + H+ + N-(4-Aminobutylidene)-[enzyme]-lysine <=> NAD + [eIF5A-precursor]-deoxyhypusine (rxn07309; conditional)
[enzyme]-lysine + Dehydrospermidine <=> 1,3-Propanediamine + N-(4-Aminobutylidene)-[enzyme]-lysine (rxn07310; conditional)
15-cis-Phytoene <=> 2 H2 + 9,9'-Di-cis-zeta-carotene (rxn07341; gapfilling)
9,9'-Di-cis-zeta-carotene <=> 2 H2 + 7,9,7',9'-Tetra-cis-lycopene (rxn07342; gapfilling)
Lycopene <=> H2 + 3,4-Dehydrolycopene (rxn07349; gapfilling)
Rhodovibrin <=> H2 + Hydroxyspirilloxanthin (rxn07354; gapfilling)
Chloroxanthin <=> H2 + Demethylspheroidene (rxn07365; gapfilling)
gamma-Carotene + H2 <=> 1',2'-Dihydro-gamma-carotene (rxn07371; gapfilling)
H2O + Phytate <=> Phosphate + myo-Inositol 1,2,3,4,6-pentakisphosphate (rxn07414; conditional)
H2O + Phytate <=> Phosphate + myo-Inositol pentakisphosphate (rxn07415; conditional)
H2O + Cholesterol-5alpha,6alpha-epoxide <=> 3beta,5alpha,6beta-Cholestanetriol (rxn07428; conditional)
H2O + O2 + L-Lysine <=> NH3 + H2O2 + Allysine (rxn07429; conditional)
H2O + L-Methionine + trdox <=> trdrd + L-Methionine (S)-S-oxide (rxn07437; conditional)
H2O + L-Methionine + trdox <=> trdrd + L-Methionine (R)-S-oxide (rxn07439; conditional)
  requires: L-methionine (R)-S-oxide reductase (EC 1.8.4.14)
FAD <=> AMP + H+ + Riboflavin cyclic-4',5'-phosphate (rxn07452; conditional)
  requires: FAD-AMP lyase (cyclizing) (EC 4.6.1.15)
2 ATP + NH3 + H2CO3 <=> 2 ADP + Phosphate + 2 H+ + Carbamoylphosphate (rxn07456; conditional)
H2O + Ala-Ala <=> 2 D-Alanine (rxn07466; conditional)
  requires: D-Ala-D-Ala dipeptidase (EC 3.4.13.22)
3-phosphoadenylylsulfate + Petromyzonol <=> Adenosine 3-5-bisphosphate + H+ + Petromyzonol 24-sulfate (rxn07604; conditional)
3-phosphoadenylylsulfate + Scymnol <=> Adenosine 3-5-bisphosphate + H+ + 5beta-Scymnol sulfate (rxn07605; conditional)

These steps belong to the pathway Other reactions. (part 12 of 37)